BioModels BIOMD0000000671: Murphy2016 - Differences in predictions of ODE models of tumor growth

Organism: Homo sapiens
Publication: PMID 26921070
Annotated as: EFO:0000616

Murphy2016 - Differences in predictions of ODE models of tumor growth
Comparison of 7 ODE models for tumour size. This models have been compared to experimental data.
This model is described in the article:
Differences in predictions of ODE models of tumor growth: a cautionary example.
Murphy H, Jaafari H, Dobrovolny HM.
BMC Cancer 2016 Feb; 16: 163
Abstract:
While mathematical models are often used to predict progression of cancer and treatment outcomes, there is still uncertainty over how to best model tumor growth. Seven ordinary differential equation (ODE) models of tumor growth (exponential, Mendelsohn, logistic, linear, surface, Gompertz, and Bertalanffy) have been proposed, but there is no clear guidance on how to choose the most appropriate model for a particular cancer.We examined all seven of the previously proposed ODE models in the presence and absence of chemotherapy. We derived equations for the maximum tumor size, doubling time, and the minimum amount of chemotherapy needed to suppress the tumor and used a sample data set to compare how these quantities differ based on choice of growth model.We find that there is a 12-fold difference in predicting doubling times and a 6-fold difference in the predicted amount of chemotherapy needed for suppression depending on which growth model was used.Our results highlight the need for careful consideration of model assumptions when developing mathematical models for use in cancer treatment planning.

Compartments: compartment (size 1)

Species
- V_exp: initial 220; fixed; NCIT:C95157
- V_mend: initial 220; fixed
- V_log: initial 220; fixed
- V_lin: initial 220; fixed
- V_surf: initial 220; fixed
- V_gomp: initial 220; fixed
- V_bert: initial 220; fixed

Rules and equations
- d(V_exp)/dt = a_exp * V_exp
- d(V_mend)/dt = a_mend * V_mend^b_mend
- d(V_log)/dt = a_log * V_log * (1 - V_log / b_log)
- d(V_lin)/dt = a_lin * V_lin / (V_lin + b_lin)
- d(V_surf)/dt = a_surf * V_surf / (V_surf + b_surf)^(1 / 3)
- d(V_gomp)/dt = a_gomp * V_gomp * ln(b_gomp / (V_gomp + c_gomp))
- d(V_bert)/dt = a_bert * V_bert^(2 / 3) - b_bert * V_bert

Parameters
a_exp = 0.0246; a_mend = 0.105; a_log = 0.0295; a_lin = 132; a_surf = 0.291; a_gomp = 0.0919; a_bert = 0.2344; b_mend = 0.785; b_log = 6920; b_lin = 4300; b_surf = 708; b_gomp = 15500
b_bert = 3.46e-19; c_gomp = 10700